Regulog: AcoR - Bacillales
Species: Bacillales
Database: RegPrecise 3
Biological process: Acetoin utilization
Effector: Acetoin
Regulator family: Fis
Regulator type: Transcription factor
Regulation mode: activator
Genomes: Bacillus subtilis subsp. subtilis str. 168 (4 genes); Bacillus cereus ATCC 14579 (4 genes); Bacillus halodurans C-125 (4 genes); Bacillus licheniformis DSM 13 (1 genes); Bacillus pumilus SAFR-032 (4 genes); Bacillus amyloliquefaciens FZB42 (4 genes)
Most common sites: GACAAAACGAGACACACGTCTCAAACTGTCTC, GACAAAACGAGACAAATGTCTCATTTTGTCCA, GACAATGTGAGACGTAACAGTGTTGCTAGTTT, GACAAATTGAGACATCTGTCTCGTTTTGTCTC, GACAAATAGAGATTCAAGTCTCATTTTGTCTC, GACAAAATGAGACACCTGTCTCAAACTGTCTC

Regulated gene orthologs, most conserved first:
- acoA (Acetoin dehydrogenase E1 component alpha-subunit (EC 1.2.4.-)): 6 of 6 genomes (BSU08060, BC2779, BH1822, BLi00849, BPUM_0451, RBAM_008300)
- acoB (Acetoin dehydrogenase E1 component beta-subunit (EC 1.2.4.-)): 5 of 6 genomes (BSU08070, BC2778, BH1823, BPUM_0452, RBAM_008310)
- acoC (Dihydrolipoamide acetyltransferase component (E2) of acetoin dehydrogenase complex (EC 2.3.1.-)): 5 of 6 genomes (BSU08080, BC2777, BH1824, BPUM_0453, RBAM_008320)
- acoL (Dihydrolipoamide dehydrogenase of acetoin dehydrogenase (EC 1.8.1.4)): 5 of 6 genomes (BSU08090, BC2776, BH1825, BPUM_0454, RBAM_008330)
